Text mining of the figure suggests these Homo sapiens genes: HMGB1, ACE2, CD4
Text mining of the figure suggests these Mus musculus genes: Hmgb1, Ace2, Cd4

Caption: Schematic diagram of the molecular mechanisms of GA in treating COVID-19. (1) GA promotes the proliferation of T cells and has Th1 cell immune adjuvant activity. (2) GA inhibits the production of IL-6 and the activation of NF-κB. (3) GA inhibits the activity of HMGB1 and the signal transduction of the HMGB1-TLR4 pathway. (4) GA induces the apoptosis of host cells latent with SARS-CoV-2. (5) GA stimulates macrophages to produce NO. (6) GA inhibits the inflammatory response induced by LPS. (7) GA prevents the invasion of SARS-CoV-2 by reducing the domain of lipid rafts.
Paper: Glycyrrhizic Acid: A Natural Plant Ingredient as a Drug Candidate to Treat COVID-19. Zhong Sun, et al. Front Pharmacol. 2021;12:707205. PMC8298820, F2
Pathway figure: Glycyrrhizic Acid: A Natural Plant Ingredient as a Drug Candidate to Treat COVID-19
